Malonyl-CoA biosynthesis in Streptococcus dysgalactiae subsp. equisimilis (strain GGS_124)

Class: Lipid metabolism

Sub-pathway: malonyl-CoA from acetyl-CoA
Step 1 of 1: Acetyl-coenzyme A carboxylase carboxyl transferase subunit beta, gene accD (SDEG_1813), UniProt C5WIT0, EC 2.1.3.15
  N(6)-carboxybiotinyl-L-lysyl-[protein] + acetyl-CoA = N(6)-biotinyl-L-lysyl-[protein] + malonyl-CoA [RHEA:54728]
  Cofactors: Zn(2+)
  Location: Cytoplasm
  Evidence for the pathway: by sequence model
